# Methylamine
KEGG compound C00218
Also called: Methanamine

Properties:
  Formula: CH5N
  Exact mass: 31.0422
  Mol weight: 31.06

Reactions:
  Methylamine + H2O + 2 Amicyanin <=> Formaldehyde + Ammonia + 2 Reduced amicyanin + 2 H+ (R00606, EC 1.4.9.1)
  N-Methyl-L-alanine + H2O + NADP+ <=> Pyruvate + Methylamine + NADPH + H+ (R01584, EC 1.4.1.17)
  ATP + L-Glutamate + Methylamine <=> ADP + Orthophosphate + N5-Methyl-L-glutamine (R01585, EC 6.3.4.12)
  Methylamine + L-Glutamate <=> Ammonia + N-Methyl-L-glutamate (R01586, EC 2.1.1.21)
  N-Methyl-2-oxoglutaramate + H2O <=> Methylamine + 2-Oxoglutarate (R01587, EC 3.5.1.36)
  Dimethylamine + H2O + Electron-transferring flavoprotein <=> Methylamine + Formaldehyde + Reduced electron-transferring flavoprotein (R01588, EC 1.5.8.1)
  Methylguanidine + H2O <=> Methylamine + Urea (R01589, EC 3.5.3.16)
  L-Adrenaline + H2O + Oxygen <=> 3,4-Dihydroxymandelaldehyde + Methylamine + Hydrogen peroxide (R02919, EC 1.4.3.4)
  (-)-Sympatol <=> 4-Hydroxyphenylacetaldehyde + Methylamine (R03359, EC 4.2.1.88)
  N-Methylhexanamide + H2O <=> Hexanoic acid + Methylamine (R03620, EC 3.5.1.39)
  L-Metanephrine + H2O + Oxygen <=> 3-Methoxy-4-hydroxyphenylglycolaldehyde + Hydrogen peroxide + Methylamine (R04894, EC 1.4.3.4)
  Sarcosine + H2O + Oxygen <=> Glyoxylate + Methylamine + Hydrogen peroxide (R05862, EC 1.4.3.19)
  Methylamine + Oxygen + H2O <=> Formaldehyde + Ammonia + Hydrogen peroxide (R06154, EC 1.4.3.21)
  Acetyl phosphate + Methylamine + Thioredoxin disulfide + H2O <=> Sarcosine + Orthophosphate + Thioredoxin (R07227, EC 1.21.4.3)
  Demethylcitalopram + Oxygen + H2O <=> Citalopram aldehyde + Methylamine + Hydrogen peroxide (R08347, EC 1.4.3.4)
  6-Hydroxypseudooxynicotine + 2 H2O <=> 6-Hydroxy-3-succinoylpyridine + Methylamine (R09471)
  Methylamine + Coenzyme M <=> Ammonia + 2-(Methylthio)ethanesulfonate (R09998, EC 2.1.1.247, 2.1.1.248)
  Dimethylamine + Coenzyme M <=> 2-(Methylthio)ethanesulfonate + Methylamine (R09999, EC 2.1.1.247, 2.1.1.249)
  Methylamine + Co(I) corrinoid protein <=> Ammonia + Methyl-Co(III) corrinoid protein (R10014, EC 2.1.1.248)
  Dimethylamine + Co(I) corrinoid protein <=> Methylamine + Methyl-Co(III) corrinoid protein (R10015, EC 2.1.1.249)
  4-Methylaminobutyrate + Oxygen + H2O <=> Succinate semialdehyde + Methylamine + Hydrogen peroxide (R10101, EC 1.5.3.21)
  Pseudooxynicotine + H2O + 2 Ferricytochrome c <=> 4-Oxo-1-(3-pyridyl)-1-butanone + Methylamine + 2 Ferrocytochrome c + 2 H+ (R10103, EC 1.4.2.3)
  Pseudooxynicotine + H2O <=> 3-Succinoylpyridine + Methylamine (R11178)
  Dimethylamine + NADPH + H+ + Oxygen <=> Methylamine + Formaldehyde + NADP+ + H2O (R11805, EC 1.14.13.238)
  N-Methyl carbamate ester + H2O <=> Alcohol + Methylamine + CO2 (R12942, EC 3.5.1.137)
  N-Monomethyl-2-aminoethylphosphonate + Oxygen + H2O <=> Phosphonoacetaldehyde + Methylamine + Hydrogen peroxide (R13384, EC 1.5.3.27)
  N-Monomethyl-2-aminoethylphosphonate + Acceptor + H2O <=> Phosphonoacetaldehyde + Methylamine + Reduced acceptor (R13438, EC 1.5.99.16)

Pathways:
  Methane metabolism (map00680)
  Metabolic pathways (map01100)
  Microbial metabolism in diverse environments (map01120)
  Carbon metabolism (map01200)

Modules:
  Methanogenesis, methylamine/dimethylamine/trimethylamine => methane (M00563)

Cross-references:
  CAS: 74-89-5
  PubChem: 3518
  PDB-CCD: NME[PDBj]
  NIKKAJI: J1.431A
